Possible Homo sapiens genes, matched automatically to the figure's text: MT-TE, MT-TA, ALAD, UROS, UROD, CPO, POR

Caption: The plant tetrapyrrole synthesis pathway [25]
Paper: Mechanism of Penoxsulam’s Effect on Chlorophyll Synthesis and the Metabolism of Foxtail Millet. Tingting Chen, et al. Plants (Basel). 2025 Apr;14(8). PMC12030371, F1
Pathway figure: Penoxsulam’s Effect on Chlorophyll Synthesis and the Metabolism of Foxtail Millet
